Ortholog: lysophosphatidic acid receptor 1
KEGG ortholog K04289
Symbol: LPAR1, EDG2

Pathways:
- Rap1 signaling pathway (map04015)
- Phospholipase D signaling pathway (map04072)
- Neuroactive ligand-receptor interaction (map04080)
- PI3K-Akt signaling pathway (map04151)
- Gap junction (map04540)
- Regulation of actin cytoskeleton (map04810)
- Pathogenic Escherichia coli infection (map05130)
- Pathways in cancer (map05200)

Functional classification:
- KEGG Orthology (KO) > Brite Hierarchies > Protein families: signaling and cellular processes > G protein-coupled receptors
- G protein-coupled receptors > Rhodopsin family > Lipid > Lysophosphatidic acid

Genes in model organisms:
- Homo sapiens (human): LPAR1
- Mus musculus (house mouse): Lpar1
- Rattus norvegicus (rat): Lpar1
- Danio rerio (zebrafish): lpar1

Cross-references:
- GO: 0070915

References:
- An S et al. Molecular cloning of the human Edg2 protein and its identification as a functional cellular receptor for lysophosphatidic acid. Biochem Biophys Res Commun 231:619-22 (1997) PMID:9070858
